# CAMK4 (calcium/calmodulin dependent protein kinase IV)

Organism: Homo sapiens
Source: CollecTRI2
Regulator class: candidate transcription cofactor
Content: signed links from curated resources and from text mining of abstracts (ExTRI2); counts in brackets are statements of an increase or a decrease

Activated targets (88):
- NFATC1 (nuclear factor of activated T cells 1): ExTRI2 (2 up, 0 down); PMID 29246953, 17128269, 25734761
- INS (insulin): ExTRI2 (2 up, 0 down); PMID 10909971, 32660483
- BDNF (brain derived neurotrophic factor): ExTRI2 (14 up, 3 down); PMID 10504200, 9581764, 32815115, 12358730, 28431607, 25420607, 25576450, 19605628 and 6 more
- ATF2 (activating transcription factor 2): ExTRI2 (2 up, 0 down); PMID 10909971, 8855261
- TLR3 (toll like receptor 3): ExTRI2; PMID 28971270
- PTPRU (protein tyrosine phosphatase receptor type U): ExTRI2; PMID 10395944
- ABCA1 (ATP binding cassette subfamily A member 1): ExTRI2 (3 up, 0 down); PMID 19874424, 32180556
- MEF2D (myocyte enhancer factor 2D): ExTRI2; PMID 10617605
- CCL20 (C-C motif chemokine ligand 20): ExTRI2; PMID 26945541
- CD86 (CD86 molecule): ExTRI2 (2 up, 0 down); PMID 26636664, 20954187
- TNF (tumor necrosis factor): ExTRI2 (6 up, 0 down); PMID 9973478, 10718374, 15665723
- VEGFD (vascular endothelial growth factor D): ExTRI2; PMID 21745642
- CD40LG (CD40 ligand): ExTRI2 (4 up, 0 down); PMID 12234621, 11985663, 9973478
- NOTCH1 (notch receptor 1): ExTRI2 (2 up, 0 down); PMID 23103515
- IHH (Indian hedgehog signaling molecule): ExTRI2; PMID 22442139
- IL17F (interleukin 17F): ExTRI2; PMID 24667640
- CDKN1B (cyclin dependent kinase inhibitor 1B): ExTRI2 (2 up, 1 down); PMID 21636978, 25446257
- BCL2 (BCL2 apoptosis regulator): ExTRI2 (4 up, 0 down); PMID 16020540, 12767944, 30841431, 19100722
- SIRT1 (sirtuin 1): ExTRI2; PMID 21612516
- OGT (O-linked N-acetylglucosamine (GlcNAc) transferase): ExTRI2; PMID 18029144
- S100A8 (S100 calcium binding protein A8): ExTRI2; PMID 35869084
- PRL (prolactin): ExTRI2 (3 up, 0 down); PMID 15308608, 9324052
- RORA (RAR related orphan receptor A): ExTRI2 (2 up, 0 down); PMID 21514275, 10675338
- NCOA1 (nuclear receptor coactivator 1): ExTRI2; PMID 15919723
- RPS6KB1 (ribosomal protein S6 kinase B1): ExTRI2; PMID 36002021
- FMR1 (fragile X messenger ribonucleoprotein 1): ExTRI2 (3 up, 0 down); PMID 19436069, 18434517, 24442360
- CCR6 (C-C motif chemokine receptor 6): ExTRI2 (2 up, 0 down); PMID 26945541
- NPY (neuropeptide Y): ExTRI2; PMID 20028368
- SOD2 (superoxide dismutase 2): ExTRI2; PMID 20799369
- IL17A (interleukin 17A): ExTRI2 (6 up, 0 down); PMID 24667640, 31950358, 35781320, 32862457, 26561550, 30333818
- CREBBP (CREB binding lysine acetyltransferase): ExTRI2; PMID 16020540, 11970865
- GCK (glucokinase): ExTRI2 (3 up, 0 down); PMID 19486109, 29885841
- IL6 (interleukin 6): ExTRI2 (3 up, 1 down); PMID 28971270, 25070845, 22031763, 25331941
- HMGB1 (high mobility group box 1): ExTRI2; PMID 27216039
- ATF3 (activating transcription factor 3): ExTRI2; PMID 21451036
- CAMKK1 (calcium/calmodulin dependent protein kinase kinase 1): ExTRI2; PMID 19633294
- CYP11B2 (cytochrome P450 family 11 subfamily B member 2): ExTRI2; PMID 12193581
- GATA4 (GATA binding protein 4): ExTRI2 (2 up, 0 down); PMID 17038545
- IL1B (interleukin 1 beta): ExTRI2; PMID 35734175
- CD80 (CD80 molecule): ExTRI2; PMID 20954187
- TP53 (tumor protein p53): ExTRI2 (3 up, 0 down); PMID 12145335, 30113881
- CREM (cAMP responsive element modulator): ExTRI2; PMID 31950358, 15841182, 19269352
- ADIPOQ (adiponectin, C1Q and collagen domain containing): ExTRI2 (2 up, 0 down); PMID 34845988
- MYL4 (myosin light chain 4): ExTRI2; PMID 15791000
- IL22 (interleukin 22): ExTRI2; PMID 32862457
- NGF (nerve growth factor): ExTRI2; PMID 31891740
- PPARGC1B (PPARG coactivator 1 beta): ExTRI2; PMID 34192358
- RUNX2 (RUNX family transcription factor 2): ExTRI2; PMID 22442139
- NR4A3 (nuclear receptor subfamily 4 group A member 3): ExTRI2 (2 up, 0 down); PMID 12095624
- SRC (SRC proto-oncogene, non-receptor tyrosine kinase): ExTRI2; PMID 15919723
- SRF (serum response factor): ExTRI2; PMID 12663674
- NR1D1 (nuclear receptor subfamily 1 group D member 1): ExTRI2; PMID 37386367
- HMOX1 (heme oxygenase 1): ExTRI2 (2 up, 0 down); PMID 24839356
- OR2C1 (olfactory receptor family 2 subfamily C member 1): ExTRI2; PMID 29885841
- SLC2A4 (solute carrier family 2 member 4): ExTRI2 (2 up, 0 down); PMID 19321702, 16985263
- IFNG (interferon gamma): ExTRI2 (2 up, 0 down); PMID 20954187
- CAMP (cathelicidin antimicrobial peptide): ExTRI2; PMID 35869084
- NPPA (natriuretic peptide A): ExTRI2; PMID 11073891
- NR4A1 (nuclear receptor subfamily 4 group A member 1): ExTRI2; PMID 37386367
- GFER (growth factor, augmenter of liver regeneration): ExTRI2; PMID 21636978
- MTOR (mechanistic target of rapamycin kinase): ExTRI2 (3 up, 0 down); PMID 24667640, 32660483, 25070845, 36002021
- MEF2A (myocyte enhancer factor 2A): ExTRI2 (3 up, 0 down); PMID 12619878, 10617605
- UCP2 (uncoupling protein 2): ExTRI2; PMID 20799369
- IRS2 (insulin receptor substrate 2): ExTRI2 (2 up, 0 down); PMID 23049845
- NLRP3 (NLR family pyrin domain containing 3): ExTRI2; PMID 35734175
- AKT1 (AKT serine/threonine kinase 1): ExTRI2 (2 up, 0 down); PMID 24667640, 21612516, 24839356
- PPARGC1A (PPARG coactivator 1 alpha): ExTRI2 (5 up, 1 down); PMID 17273866, 12764228, 15229108, 24718953
- CRIP1 (cysteine rich protein 1): ExTRI2 (3 up, 0 down); PMID 22090504, 15917302
- NPPB (natriuretic peptide B): ExTRI2; PMID 11073891
- WIPI1 (WD repeat domain, phosphoinositide interacting 1): ExTRI2; PMID 21896713
- BCL2L1 (BCL2 like 1): ExTRI2; PMID 30841431
- CREB1 (cAMP responsive element binding protein 1): ExTRI2 (13 up, 2 down); PMID 35106922, 11149901, 18053176, 32660483, 29482582, 8621702, 19001277, 16630062 and 11 more
- SLC2A2 (solute carrier family 2 member 2): ExTRI2 (4 up, 0 down); PMID 20598720
- VDR (vitamin D receptor): ExTRI2; PMID 15919723
- FOS (Fos proto-oncogene, AP-1 transcription factor subunit): ExTRI2 (9 up, 0 down); PMID 8898857, 8809732, 21784978, 16799259, 26649942, 8691123, 11073891, 17128269 and 2 more
- ATF1 (activating transcription factor 1): ExTRI2 (2 up, 0 down); PMID 8621702
- IRS1 (insulin receptor substrate 1): ExTRI2; PMID 21301804
- MAPK3 (mitogen-activated protein kinase 3): ExTRI2 (3 up, 0 down); PMID 11324457, 11324421
- SLC2A1 (solute carrier family 2 member 1): ExTRI2; PMID 30462889
- HSPA4 (heat shock protein family A (Hsp70) member 4): ExTRI2; PMID 17113785
- EGR3 (early growth response 3): ExTRI2; PMID 36473844
- NFE2L2 (NFE2 like bZIP transcription factor 2): ExTRI2; PMID 24839356
- IFI27 (interferon alpha inducible protein 27): ExTRI2; PMID 25446257
- TIMP1 (TIMP metallopeptidase inhibitor 1): ExTRI2; PMID 18029144
- FOXO3 (forkhead box O3): ExTRI2; PMID 21612516
- CCL3 (C-C motif chemokine ligand 3): ExTRI2 (3 up, 0 down); PMID 18249060
- YAP1 (Yes1 associated transcriptional regulator): ExTRI2; PMID 37094544
- CDKN2A (cyclin dependent kinase inhibitor 2A): ExTRI2; PMID 25446257

Repressed targets (25):
- ARG1 (arginase 1): ExTRI2; PMID 33956666
- ATF6 (activating transcription factor 6): ExTRI2; PMID 32660483
- ATG7 (autophagy related 7): ExTRI2; PMID 32660483
- CAMK2G (calcium/calmodulin dependent protein kinase II gamma): ExTRI2; PMID 25446257
- CDKN1A (cyclin dependent kinase inhibitor 1A): ExTRI2 (1 up, 1 down); PMID 19633294, 30113881
- CEBPB (CCAAT enhancer binding protein beta): ExTRI2; PMID 12925277
- DCX (doublecortin): ExTRI2; PMID 19633294
- EIF2AK3 (eukaryotic translation initiation factor 2 alpha kinase 3): ExTRI2; PMID 32660483
- FOXP3 (forkhead box P3): ExTRI2; PMID 22942433
- GRIN1 (glutamate ionotropic receptor NMDA type subunit 1): ExTRI2; PMID 17298178
- HDAC4 (histone deacetylase 4): ExTRI2; PMID 26969532
- HDAC9 (histone deacetylase 9): ExTRI2; PMID 17038545
- IL10 (interleukin 10): ExTRI2 (0 up, 2 down); PMID 35869084, 15665723
- IL2 (interleukin 2): ExTRI2 (3 up, 6 down); PMID 15902271, 9395527, 26561550, 15841182, 22942433, 15841173, 8090206, 30333818
- MEF2C (myocyte enhancer factor 2C): ExTRI2 (1 up, 2 down); PMID 21689744, 17038545
- NOS2 (nitric oxide synthase 2): ExTRI2 (0 up, 2 down); PMID 24839356
- NPHS1 (NPHS1 adhesion molecule, nephrin): ExTRI2 (0 up, 4 down); PMID 33784256, 29985166, 32531122
- OPA1 (OPA1 mitochondrial dynamin like GTPase): ExTRI2; PMID 32932146
- PFKP (phosphofructokinase, platelet): ExTRI2; PMID 36449620
- RBPJ (recombination signal binding protein for immunoglobulin kappa J region): ExTRI2; PMID 15773917
- SNAI1 (snail family transcriptional repressor 1): ExTRI2 (0 up, 2 down); PMID 33784256, 32531122
- SPP1 (secreted phosphoprotein 1): ExTRI2 (2 up, 1 down); PMID 35106922
- STMN1 (stathmin 1): ExTRI2 (0 up, 2 down); PMID 7925472, 9154845
- SYNPO (synaptopodin): ExTRI2 (0 up, 3 down); PMID 34780752, 29985166
- TH (tyrosine hydroxylase): ExTRI2 (1 up, 1 down); PMID 31232473, 17394138, 10944503

Targets with no sign in the literature, given a positive sign by the database's default rules (20):
- CAMK1 (calcium/calmodulin dependent protein kinase I): ExTRI2; PMID 15469938
- CAMKK2 (calcium/calmodulin dependent protein kinase kinase 2): ExTRI2; PMID 19386606
- CRH (corticotropin releasing hormone): ExTRI2; PMID 15591024
- CTF1 (cardiotrophin 1): ExTRI2; PMID 9295299
- GNRH1 (gonadotropin releasing hormone 1): ExTRI2; PMID 18673408
- GRIA1 (glutamate ionotropic receptor AMPA type subunit 1): ExTRI2; PMID 24164423, 28547530
- HDAC5 (histone deacetylase 5): ExTRI2; PMID 16822951
- HNRNPL (heterogeneous nuclear ribonucleoprotein L): ExTRI2; PMID 19386606
- HSPB1 (heat shock protein family B (small) member 1): ExTRI2; PMID 12538590
- NOS1 (nitric oxide synthase 1): ExTRI2; PMID 10400690
- NRXN1 (neurexin 1): ExTRI2; PMID 32932600
- NUMB (NUMB endocytic adaptor protein): ExTRI2; PMID 16105844
- PCDH15 (protocadherin related 15): ExTRI2; PMID 37595869
- PHB2 (prohibitin 2): ExTRI2; PMID 21689744
- RAB10 (RAB10, member RAS oncogene family): ExTRI2; PMID 1901412
- RAC1 (Rac family small GTPase 1): ExTRI2; PMID 29985166
- RAP1B (RAP1B, member of RAS oncogene family): ExTRI2; PMID 1901412
- REM2 (RRAD and GEM like GTPase 2): ExTRI2; PMID 23575848
- RHOA (ras homolog family member A): ExTRI2; PMID 29985166
- TF (transferrin): ExTRI2; PMID 32460794
